Abnormal Deep Tendon Reflex
Organism: Homo sapiens
Source: DisGeNet, disease

Members (5):
ABAT, ATXN7, CHRNB2, PMP22, TTPA